A glycan

## Properties
  Mass: 851.8 (Cer)
  Composition: (Gal)3 (GalNAc)1 (Glc)1 (Cer)1

## Pathways
  Glycosphingolipid biosynthesis - globo and isoglobo series (map00603)
  Metabolic pathways (map01100)

## Networks
  Blood group carbohydrate antigen biosynthesis (nt06035)

## Classification
  Lipids > SP  Sphingolipids > SP05 Neutral glycosphingolipids > SP0502 Galalpha1-4Galbeta1-4Glc- (Globo series)
  Cancer-associated carbohydrates [br08441.html] > Glycosphingolipid

The glycan described above: Galactosylgloboside
KEGG glycan G00097
Also called: SSEA-3; Gb5Cer; (Gal)3 (GalNAc)1 (Glc)1 (Cer)1

## Comment
  Same as: C22468

## References
  Ohyama C et al. Galactosylgloboside expression in seminoma. Inverse correlation with metastatic potential. PMID:8625206
  Bosse F et al. Linear synthesis of the tumor-associated carbohydrate antigens Globo-H, SSEA-3, and Gb3. J Org Chem 67:6659-70 (2002) PMID:12227795
  Dasgupta S et al. Chemical and immunological characterization of galactosyl-beta 1-3-globoside in bovine, human, and rat brain. J Neurochem 65:2344-9 (1995) PMID:7595524
